6 reactions in ModelSEED biochemistry, ordered through shared intermediates.

1. ATP:selenate adenylyltransferase (rxn03373): ATP + H+ + Selenate <=> PPi + Adenylylselenate. EC 2.7.7.4
2. RXN-12721.c (rxn23130): 2 GSH + Adenylylselenate => AMP + 2 H+ + Oxidized glutathione + Selenite. EC 1.8.4.9
3. R09367 (rxn16208): 4 GSH + 2 H+ + Selenite => 3 H2O + Oxidized glutathione + Selenodiglutathione
4. RXN-12865.c (rxn23213): NADPH + H+ + Selenodiglutathione <=> NADP + GSH + Glutathioselenol
5. RXN-12867.c (rxn23215): NADPH + Glutathioselenol <=> NADP + GSH + Selenide
6. Painter reaction (rxn43099): 3 H2O + Selenodiglutathione => 4 GSH + 2 H+ + Selenite

Name of this MetaCyc pathway: selenate reduction
Classes: Selenium Metabolism; Seleno-Amino Acid Detoxification; Other Amino Acid Biosynthesis; Detoxification; Inorganic Nutrient Metabolism; Amino Acid Biosynthesis; Degradation/Utilization/Assimilation
Contained in: superpathway of seleno-compound metabolism